Organism: Drosophila melanogaster

Components:
CycK (UniProt Q961D1)
Cdk12 (Cyclin-dependent kinase 12, UniProt Q9VP22)

EC: 2.7.11.23
Rhea reactions: RHEA:10216
Evidence: biological system reconstruction evidence based on inference from background scientific knowledge used in manual assertion (ECO:0005547)
References: PMID 20952539, PMID 31037337

Complex: Cyclin K-CDK12 complex
Complex Portal accession: CPX-26475
Also called: Cdk12/CycK

Cyclin-dependent protein kinase complex involved in regulation of different transcription phases. Phosphorylates the C-terminal domain (CTD) of RNA polymerase II (CPX-2625). Preferentially phosphorylates 'Ser-5' in CTD repeats that are already phosphorylated at 'Ser-7', but can also phosphorylate 'Ser-2'.

Properties: CDKs have a two-lobed structure. The amino-terminal lobe contains beta-sheets, the carboxy-terminal lobe is rich in alpha-helices, and the active site is sandwiched in-between. In the cyclin-free, monomeric form the CDK catalytic cleft is closed by a region known as the T-loop, preventing enzymatic activity. Cyclin binding leads to a conformational change, enabling activation of catalytic activity.

Gene Ontology: cyclin K-CDK12 complex (GO:0002944); cyclin-dependent protein serine/threonine kinase activity (GO:0004693); positive regulation of transcription elongation by RNA polymerase II (GO:0032968); ATP binding (GO:0005524); RNA polymerase II CTD heptapeptide repeat kinase activity (GO:0008353)